MNXR117263: nerol dehydrogenase

Reaction: NADH (MNXM10) + neral (MNXM1368414) + H(+) (MNXM1) = nerol (MNXM740317) + NAD(+) (MNXM8)
Mass and charge balanced.
EC numbers: 1.1.1

The same reaction in each source database:
- MetaCyc RXN-11969: nerol + NAD+ <=> neral + NADH + H+
- Rhea 60672: nerol + NAD(+) = neral + NADH + H(+)
- SABIO-RK 14733: NAD+ + Nerol = NADH + H+ + cis-Citral
- ModelSEED rxn22279 (nerol dehydrogenase; RXN-11969.c): NAD + Nerol = NADH + H+ + Neral
